ing4 (ZFIN:ZDB-GENE-050522-47)
GO-CAM causal activity model. Organism: Danio rerio.

Annotated activities:
- ing4 acts causally upstream of or within hematopoietic progenitor cell differentiation [mutant phenotype: PMID 24240475]